Curated chemical-gene interactions, Comparative Toxicogenomics Database
Organism: organism not stated

The compound results in decreased activity of protein:
- ACHE, BCHE (PMID 16914529)

Interactions in context:
- the compound inhibits the reaction [Organophosphorus Compounds results in decreased activity of ACHE protein] (PMID 16293236)

Compound: Pyridostigmine Bromide (MeSH D011729)
